Pathway figure: TWISTing Stemness, Inflammation, and Proliferation of Epithelial Ovarian Cancer Cells through MIR199A2/214
Paper: TWISTing Stemness, Inflammation, and Proliferation of Epithelial Ovarian Cancer Cells through MIR199A2/214. Gang Yin, et al. Oncogene. 2010 Jun 17;29(24):3545-3553. PMC2889129
Candidate Homo sapiens genes, from OCR of the figure and alias matching: PIK3CA, PIK3R5, PIK3R6, PIK3R4, TLR8, TNFRSF1A, AKT3, PIK3CB, TLR7, THRB, IL1R1, IKBKG, AKT1, PIK3CD, TLR10, TLR5, NFKB1, PIK3R3, TLR4, TLR6, AKT2, TLR9, PIK3CG, TLR2, CHUK, THRA, TLR1, TLR3, PTEN

Caption: Proposed model for the role of Twist1 in the ovarian cancer stem cells. (a) In the ovarian cancer stem cells, undetectable levels of Twist1 results in undetectable expression of hsa-miR-199a and hsa-miR-214, the inhibitors of IKKβ and PTEN, respectively. This leads to high expression of both IKKβ and PTEN. As a result, the ovarian cancer stem cells have constitutive NF-kB activity, which creates a pro-inflammatory and anti-apoptotic environment, and an inactive Akt pathway, leading to slow proliferation. (b) In the mature ovarian cancer cells, high levels of Twist1 leads to the expression of hsa-miR-199a and hsa-miR-214, which downregulates IKKβ and PTEN, respectively. As a result, mature/differentiated ovarian cancer cells do not have a constitutive NF-kB pathway, but instead have a highly active Akt pathway. These cells do not have a pro-inflammatory environment, are chemosensitive, and proliferate faster.
